Pathway: tRNA-queuosine biosynthesis
Organism: Shewanella amazonensis (strain ATCC BAA-1098 / SB2B)

Class: tRNA modification

Member: S-adenosylmethionine:tRNA ribosyltransferase-isomerase, gene queA (Sama_2194), UniProt A1S7P3, EC 2.4.99.17
  7-aminomethyl-7-carbaguanosine(34) in tRNA + S-adenosyl-L-methionine = epoxyqueuosine(34) in tRNA + adenine + L-methionine + 2 H(+) [RHEA:32155]
  Location: Cytoplasm
  Evidence for the pathway: by sequence model
Member: Queuine tRNA-ribosyltransferase, gene tgt (Sama_2193), UniProt A1S7P2, EC 2.4.2.29
  7-aminomethyl-7-carbaguanine + guanosine(34) in tRNA = 7-aminomethyl-7-carbaguanosine(34) in tRNA + guanine [RHEA:24104]
  Cofactors: Zn(2+)
  Evidence for the pathway: by sequence model
